heme biosynthesis from uroporphyrinogen-III I

Organism: Mus musculus
Source: MouseCyc (gene list; steps from MetaCyc)

Identifier: HEME-BIOSYNTHESIS-II
Pathway class: Heme b Biosynthesis
Part of: superpathway of heme b biosynthesis from glutamate; superpathway of heme b biosynthesis from glycine
Linked pathways: heme b -> protoheme + (2E,6E)-farnesyl diphosphate + H2O => ferroheme o + diphosphate; uroporphyrinogen-III -> tetrapyrrole biosynthesis I (from glutamate)
Expected taxonomic range: Bacteria; Eukaryota
Key reactions: coproporphyrinogen III oxidase
References: PMID 170266, 14681421, 13680202, 20823222, 12177321, 15642094, 15078855

Summary (from the reference record of this pathway):
General Background

Heme (protoheme, heme b) is an iron-containing prosthetic group found in many essential proteins including cytochromes and heme-containing globins. In addition to its role in oxidative metabolism, heme also functions as a regulatory molecule in transcription, translation, protein targeting, protein stability, and cellular differentiation.

Heme is a porphyrin member of the cyclic tetrapyrroles. Even though it is biosynthesized as heme b, different derivatives of protoheme can be formed that differ in modifications to the porphyrin ring, including how it is bound to the protein, such as heme o, heme a, heme c, and heme d.

About This Pathway

This pathway describes the common aerobic route for heme b biosynthesis. This pathway involves the enzymes coproporphyrinogen III oxidase and protoporphyrinogen oxidase, which require moelecular oxygen for their respective reactions.

There are several types of protoporphyrinogen oxidases: in most eukaryotes and many aerobic or facultative bacteria, such as Firmicutes, the enzyme is a FAD-dependent ~55 kDa protein encoded by the hemY gene. A number of γ-proteobacteria, including Escherichia coli, have another type of oxidase, a 21 kDa protein encoded by the hemG gene. Most archaea and many other bacteria, including the majority of cyanobacteria, have a third version of the enzyme, a 24 kDa protein encoded by hemJ [PMID 20823222].

Steps:
1. uroporphyrinogen-III + 4 H+ => coproporphyrinogen III + 4 CO2 (EC 4.1.1.37; UROGENDECARBOX-RXN)
2. coproporphyrinogen III + dioxygen + 2 H+ => protoporphyrinogen IX + 2 CO2 + 2 H2O (EC 1.3.3.3; RXN0-1461)
3. protoporphyrinogen IX + 3 dioxygen => protoporphyrin IX + 3 hydrogen peroxide (EC 1.3.3.4; PROTOPORGENOXI-RXN)
4. protoporphyrin IX + Fe2+ => protoheme + 2 H+ (EC 4.98.1.1; PROTOHEMEFERROCHELAT-RXN; location: periplasm (sensu Gram-negative Bacteria), cytosol)

Genes (4): Urod, Ppox, Fech, Cpox
